Organism: Bacillus subtilis 168
Source: SubtiWiki

Genes in order:
1. rhaEW (BSU_31220): bifunctional-rhamnulose-phosphate aldolase/L-lactate dehydrogenase
2. rhaR (BSU_31210): transcriptional regulator (DeoR family)
3. rhaB (BSU_31200): rhamnulokinase
4. rhaM (BSU_31190): mutarotase
5. rhaA (BSU_31180): L-rhamnose isomerase

Repressed by: ccpA, rhaR
Sigma factor: sigA

Operon: rhaEW to rhaA operon
